Ligand: RHAG
Organism: Homo sapiens
Protein name: Ammonium transporter Rh type A

Receptors in cell-cell communication lists:
ICAM4 (Intercellular adhesion molecule 4): listed by Baccin 2019 (via LIANA); most lists have ligand and receptor the other way round